Organism: Saccharomyces cerevisiae S288C
Source: Saccharomyces Genome Database

Activated targets (4):
- GPG1 (YGL121C), Gpg1p
- XBP1 (YIL101C), Xbp1p
- NCA3 (YJL116C), SUN family protein NCA3
- GAC1 (YOR178C), protein phosphatase regulator GAC1

Regulator: HPC2
Regulator gene: YBR215W, Hpc2p
